A lipid-related gene of Rattus norvegicus (LIPID MAPS Proteome Database).

Summary: mouse homolog is a chemoattractant for myeloid leukocytes [RGD, Feb 2006]
Function: Low-affinity receptor for leukotrienes including leukotriene B4. Mediates chemotaxis of granulocytes and macrophages. The response is mediated via G-proteins that activate a phosphatidylinositol-calcium second messenger system (By similarity)
Similarity: Belongs to the G-protein coupled receptor 1 family
Subcellular Location: Cell membrane; Multi-pass membrane protein.
KEGG pathways: Calcium signaling pathway; Neuroactive ligand-receptor interaction
Reactome pathways: Class A/1 (Rhodopsin-like receptors); Eicosanoid ligand-binding receptors; G alpha (q) signalling events; Gastrin-CREB signalling pathway via PKC and MAPK; GPCR downstream signaling; GPCR ligand binding; Leukotriene receptors; Signaling by GPCR; Signal Transduction
GO function: leukotriene B4 receptor activity (IEA)
GO process: keratinocyte migration (IEA)
GO component: integral component of membrane (IEA); plasma membrane (IEA)
Domains: G protein-coupled receptor, rhodopsin-like; GPCR, rhodopsin-like, 7TM; Leukotriene B4 receptor; Leukotriene B4 type 2 receptor

Together, these records describe Ltb4r2, leukotriene B4 receptor 2 (Rattus norvegicus).